trans,cis-Lauro-2,6-dienoyl-CoA
KEGG compound C05279
Also called: (2E,6Z)-Dodecadienoyl-CoA

Properties:
  Formula: C33H54N7O17P3S
  Exact mass: 945.2510
  Mol weight: 945.81

Reactions:
  cis,cis-3,6-Dodecadienoyl-CoA <=> trans,cis-Lauro-2,6-dienoyl-CoA (R04756, EC 5.3.3.8)

Pathways:
  Fatty acid degradation (map00071)

Classification:
  Lipids > FA  Fatty acyls > FA07 Fatty esters > FA0705 Fatty acyl CoAs

Cross-references:
  PubChem: 7666
  ChEBI: 28387
  LIPIDMAPS: LMFA07050111
  J-GLOBAL: J2.755.267F
